3-Hexaprenyl-4,5-dihydroxybenzoate
KEGG compound C05200

## Properties
  Formula: C37H54O4
  Exact mass: 562.4022
  Mol weight: 562.8223

## Reactions
  S-Adenosyl-L-methionine + 3-Hexaprenyl-4,5-dihydroxybenzoate <=> S-Adenosyl-L-homocysteine + 3-Hexaprenyl-4-hydroxy-5-methoxybenzoate + H+ (R04711, EC 2.1.1.114)
  3-Hexaprenyl-4-hydroxybenzoate + Oxygen <=> 3-Hexaprenyl-4,5-dihydroxybenzoate + H2O (R06865, EC 1.14.13.-)

## Classification
  Lipids > PR  Prenol lipids > PR02 Quinones and hydroquinones > PR0201 Ubiquinones

## Cross-references
  PubChem: 7605
  ChEBI: 18081
  LIPIDMAPS: LMPR02010043
  3DMET: B00760
  NIKKAJI: J2.754.909H
